Pathway figure: Oxidatively Modified Glyceraldehyde-3-Phosphate Dehydrogenase (GAPDH) and Alzheimer Disease: Many Pathways to Neurodegeneration
Paper: Oxidatively Modified Glyceraldehyde-3-Phosphate Dehydrogenase (GAPDH) and Alzheimer Disease: Many Pathways to Neurodegeneration. D. Allan Butterfield, et al. J Alzheimers Dis. ;20(2):369-393. PMC2922983, F6

Caption: This diagram represents possible feedback-loop mechanisms of p53 modulation by GAPDH and the NAD+-dependant protein deacetylase, Sirt-1. Upon binding the GAPDH-NAD+ complex, Sirt-1 undergoes a conformational change that enables it to bind and remove acetyl groups (−OCH3) from C-terminal Lys residues of p53, inactivating it. Inactivated p53 is unable to induce apoptotic processes; thus, this pathway could lead to cell survival (path shown in blue). At present, the nature of the interaction between Sirt-1 and GAPDH unknown; therefore in this diagram, two possibilities are indicated: I, indicates formation of a GAPDH-NAD+-Sirt-1 complex (A), while II, indicates NAD+ transfer from GAPDH, leading to NAD+-Sirt-1 complex formation (B). In either case, the NAD+-Sirt-1 interaction likely changes the conformation of Sirt-1 (C and D), which may further facilitate Sirt-1 interaction with p53 to form complexes E and/or F. Additionaly, oxidative stress in AD causes GAPDH to undergo intermolecular disulfide bonding, inhibiting its activity and ability to bind NAD+, as well as further hindering Sirt-1-induced inactivation of pro-apoptotic p53 (path shown in red).
